Organism: Escherichia coli K-12 MG1655
Source: ECMDB

Reactions of these enzymes among the pathway's metabolites
1. Amylose <=> Glycogen; enzyme: 1,4-alpha-glucan-branching enzyme (glgB)
2. Glycogen <=> α,α-trehalose (PW_R003515); enzyme: Glycogen debranching enzyme (glgX)
3. ADP-Glucose + Amylose <=> Amylose + Adenosine diphosphate + ADP; enzyme: Glycogen synthase (glgA)
4. ADP-glucose + Amylose <=> Amylose + Adenosine diphosphate; enzyme: Glycogen synthase (glgA)
5. ADP-Glucose => ADP + Glycogen + Hydrogen ion (PMID 21988831); enzyme: Glycogen synthase (glgA)

Proteins
1,4-alpha-glucan-branching enzyme (glgB, b3432, P07762); Cytoplasmic trehalase (treF, b3519, P62601); Glucokinase (glk, b2388, P0A6V8); Glucose-1-phosphate adenylyltransferase (glgC, b3430, P0A6V1); Glycogen debranching enzyme (glgX, b3431, P15067); Glycogen synthase (glgA, b3429, P0A6U8); Maltodextrin phosphorylase (malP, b3417, P00490); Periplasmic trehalase (treA, b1197, P13482)

Metabolites
ADP; ADP-Glucose; Adenosine triphosphate; Amylose; Fructose 1,6-bisphosphate; Glycogen; Hydrogen ion; Magnesium; Phosphate; Pyridoxal 5'-phosphate; Pyrophosphate; Water; alpha-D-Glucose; b-D-Glucose; beta-D-Glucose 6-phosphate; α,α-trehalose

Pathway: Secondary metabolites: Trehalose Biosynthesis and Metabolism (PW000968)